Chlorpyrifos
Apis cerana, Comparative Toxicogenomics Database, MeSH D004390

Effects on cell and tissue processes:
- Chlorpyrifos affects host-mediated regulation of intestinal microbiota composition, in Intestines (PMID 30954834)
